MNXR196214: reaction in the MetaNetX namespace

Reaction: Betanin (MNXM1371651) + H2O (WATER) = cyclodopa 5-beta-D-glucoside (MNXM4540) + betalamic acid (MNXM732452)
Mass and charge balanced.
Compounds:
- Betanin (MNXM1371651; chebi:3080), C24H26N2O13, charge 0, SMILES O=C(O)C1=C/C(=C/C=[N+]2/C3=CC(O)=C(O[C@@H]4O[C@H](CO)[C@@H](O)[C@H](O)[C@H]4O)C=C3C[C@H]2C(=O)[O-])C[C@@H](C(=O)O)N1
- H2O (WATER; mnx:WATER), H2O, charge 0, SMILES [H]O[H]
- cyclodopa 5-beta-D-glucoside (MNXM4540; chebi:134458), C15H19NO9, charge 0, SMILES O=C(O)[C@@H]1CC2=CC(O[C@@H]3O[C@H](CO)[C@@H](O)[C@H](O)[C@H]3O)=C(O)C=C2N1
- betalamic acid (MNXM732452; chebi:27483), C9H9NO5, charge 0, SMILES O=C/C=C1/C=C(C(=O)O)N[C@H](C(=O)O)C1

The same reaction in each source database:
- KEGG R08820: cyclo-Dopa 5-O-glucoside + Betalamic acid <=> Betanin + H2O
- MetaCyc RXN-8482: H+ + cyclo-dopa 5-O-glucoside + betalamate => betanin + H2O
